bis(guanylyl molybdenum cofactor) biosynthesis

Organism: Escherichia coli K-12 MG1655
Source: EcoCyc 27.1

Identifier: PWY-7639
Synonyms: bisMGD biosynthesis; bis-MPT guanine dinucleotide cofactor biosynthesis
Pathway class: Molybdenum Cofactor Biosynthesis
Linked pathways: MoO2-molybdopterin cofactor -> molybdenum cofactor biosynthesis; molybdopterin -> molybdopterin biosynthesis
Evidence: experimental

Summary:
The transition element molybdenum (Mo) has been long known as an essential micronutrient across the kingdoms of plants, animals, fungi and bacteria. However, molybdate itself is catalytically inactive and, with the exception of bacterial nitrogenase, needs to be activated through complexation by a special cofactor. There are several molybdenum cofactors, including molybdopterin (MPT), guanylyl molybdenum cofactor (MGD), cytidylyl molybdenum cofactor, or others [PMID 1587808].

The chemical nature and biosynthesis of molybdenum cofactors have been investigated in detail in bacteria [PMID 7836363, 8514783, 8514782, 1587808, 14761975] and plants [PMID 16669776, 16784786, 12147719, 16234918, 9421926]. All of the cofactors are synthesized from molybdopterin (MPT). The MPT structure is conserved in all organisms and it has been demonstrated that its biosynthesis is preserved in bacteria and plants alike. It is produced from GTP via cyclic pyranopterin phosphate in two steps catalyzed by cyclic pyranopterin monophosphate synthase and molybdopterin synthase [PMID 7890743] (see molybdopterin biosynthesis). The variability of the molybdenum cofactors found in bacteria is achieved by the attachment of GMP, AMP, IMP, or CMP to the phosphate group of MPT.

One of the molybdenum cofactors produced by bacteria is bis(guanylyl molybdopterin cofactor). This form includes two MPT units coordinated at one molybdenum atom, as well as two GMPs bound to the terminal phosphate group of the MPTs. The enzyme responsible for the production of this cofactor is MobA, an enzyme that is also responsible for producing guanylyl molybdenum cofactor (see guanylyl molybdenum cofactor biosynthesis).

This dual functionality enzyme is able to form the intermediate bis(molybdenum cofactor), followed by nucleotide attachment and release of the final bis(guanylyl molybdopterin cofactor) product [PMID 24003231].

This cofactor is known to be required by several enzymes, including menaquinol:trimethylamine N-oxide oxidoreductase I [PMID 18522945], formate dehydrogenase N [PMID 11884747], dimethyl sulfoxide reductase [PMID 21357619] and nitrate reductase A [PMID 12910261].

Review: [PMID 32239579]

Steps:
1. MoO2-molybdopterin cofactor + molybdopterin + H+ => bis(molybdenum cofactor) + H2O (EC 2.10.1.M1; RXN-16457)
   part of the overall reaction MoO2-molybdopterin cofactor + molybdopterin + 2 GTP + 3 H+ => bis(guanylyl molybdopterin cofactor) + 2 diphosphate + H2O
   enzyme: bis(molybdenum cofactor) synthase, encoded by mobA (b3857); evidence: experimental, PMID 24003231. Note: MobA was cloned with an N-terminal His6 tag in E. coli BL21(DE3) cells, and the recombinant protein was purified to homogeneity..When incubated in the presence of MoO2-molybdopterin cofactor, MgCl2 and GTP. The enzyme intially formed guanylyl molybdenum cofactor [PMID 24003231].  Analysis of MobA protein repurified after incubation with MoO2-molybdopterin cofactor revealed an MPT/molybdenum ratio close to 2:1, irrespective of the presence or absence of GTP and MgCl2, suggesting that two MPT units were bound to a single molybdenum ion on MobA, in the form of bis(molybdenum cofactor) [PMID 24003231].  Upon further incubation with additional GTP, it was shown that the content of molybdenum in the MobA samples went down to 50% (for a 9-fold excess of GTP) and 20% (for an 80-fold excess of GTP), suggesting the potential formation of bis(guanylyl molybdopterin cofactor) on MobA. This was confirmed by measuring the phosphorus/molybdenum ratios on MobA. In addition, the product fromed by MobA was shown to convert apo-TorA to fully active holo-TorA, confirming that it was indeed bis(guanylyl molybdopterin cofactor) [PMID 24003231].
2. bis(molybdenum cofactor) + 2 GTP + 2 H+ => bis(guanylyl molybdopterin cofactor) + 2 diphosphate (EC 2.7.7.77; RXN-16456)
   part of the overall reaction MoO2-molybdopterin cofactor + molybdopterin + 2 GTP + 3 H+ => bis(guanylyl molybdopterin cofactor) + 2 diphosphate + H2O
   enzyme: bis(molybdenum cofactor) synthase, encoded by mobA (b3857); evidence: experimental, PMID 24003231. Note: MobA was cloned with an N-terminal His6 tag in E. coli BL21(DE3) cells, and the recombinant protein was purified to homogeneity..When incubated in the presence of MoO2-molybdopterin cofactor, MgCl2 and GTP. The enzyme intially formed guanylyl molybdenum cofactor [PMID 24003231].  Analysis of MobA protein repurified after incubation with MoO2-molybdopterin cofactor revealed an MPT/molybdenum ratio close to 2:1, irrespective of the presence or absence of GTP and MgCl2, suggesting that two MPT units were bound to a single molybdenum ion on MobA, in the form of bis(molybdenum cofactor) [PMID 24003231].  Upon further incubation with additional GTP, it was shown that the content of molybdenum in the MobA samples went down to 50% (for a 9-fold excess of GTP) and 20% (for an 80-fold excess of GTP), suggesting the potential formation of bis(guanylyl molybdopterin cofactor) on MobA. This was confirmed by measuring the phosphorus/molybdenum ratios on MobA. In addition, the product fromed by MobA was shown to convert apo-TorA to fully active holo-TorA, confirming that it was indeed bis(guanylyl molybdopterin cofactor) [PMID 24003231].

Genes (1): mobA
